Automatic matches of the figure's words to Homo sapiens gene names (unchecked): GPI, ALDOA, TPI1, ITPA, PGD, TKT, PGK1, PGAM1, ENO1, TALDO1, NME2, POLD1, AK4, AK3, PKLR, LDHA, DLAT, PDHA1, PC, PCK2, TG, IDI1, FABP1, OPLAH, OAT, ALDH4A1, GLS, CS, AADAC, IDH2, TMEM97, IDH3A, FASN, ACACA, SCP2, NSDHL, FH, MDH1, MDH2, GLUD1, GOT2, ACOX1, ACADVL, DECR1, ECH1, ECHS1, ACADM, HADHB

Caption: The 495 differentially regulated proteins described in were subjected to functional and canonical pathway analysis using Ingenuity Pathways Analysis (Ingenuity Systems Inc). Shown here is a metabolic map illustrating the dynamic changes in host biosynthetic and catabolic pathways occurring during HCV infection. Each horizontal row represents a differentially regulated protein identified by its gene symbol and each vertical column represents an individual infection condition. Abundance ratios for the various samples appear in the following order from left to right: infection with HCVcc at 24, 48 and 72 h (columns 1, 2, and 3, respectively) or UV-HCVcc at 24, 48 and 72 h (columns 4, 5, and 6, respectively). Protein abundance ratios are colored according to the fold changes and the color scale indicates the magnitude of fold change. Black squares indicate no change in protein abundance. Gray squares indicate missing data. HCV infection induces a unique proteomic profile indicative of marked disruptions in cellular metabolic homeostasis. The limited overlap, and in some cases magnitude, of protein up-regulation in actively growing cells exposed to UV-inactivated virus further suggests that infectious HCVcc specifically institutes its own metabolic program by considerably stimulating host biosynthetic activities supporting viral growth. See text and Supplementary for more detail including correlation of gene symbol with protein name.
Paper: Temporal Proteome and Lipidome Profiles Reveal Hepatitis C Virus-Associated Reprogramming of Hepatocellular Metabolism and Bioenergetics. Deborah L. Diamond, et al. PLoS Pathog. 2010 Jan;6(1):e1000719. PMC2796172, F2
Pathway figure: Temporal Proteome and Lipidome Profiles Reveal Hepatitis C Virus-Associated Reprogramming of Hepatocellular Metabolism and Bioenergetics
